Sp4 (trans-acting transcription factor 4)
Mus musculus, TRRUST v2

Content: regulatory links found by sentence-based text mining and checked by hand

Activated targets (2):
- Nrgn (neurogranin): PMID 21068393
- Rho (rhodopsin): PMID 15781457

Repressed targets (1):
- Slc9a2 (solute carrier family 9 (sodium/hydrogen exchanger), member 2): PMID 11287330

Targets, direction not stated (5):
- Vegfa (vascular endothelial growth factor A): PMID 15374992
- Cdk5r1 (cyclin dependent kinase 5, regulatory subunit 1): PMID 11724806
- Pde6b (phosphodiesterase 6B, cGMP, rod receptor, beta polypeptide): PMID 15781457
- Ptdss1 (phosphatidylserine synthase 1): PMID 21068393
- Gria1 (glutamate receptor, ionotropic, AMPA1 (alpha 1)): PMID 24576410
